meso-tartrate dehydrogenase
EC 1.3.1.7
Class: Oxidoreductases > Acting on the CH-CH group of donors > With NAD+ or NADP+ as acceptor
Systematic name: meso-tartrate:NAD+ oxidoreductase

[Reaction]
  meso-tartrate + NAD+ = dihydroxyfumarate + NADH + H+

[Reactions in KEGG]
  meso-Tartaric acid + NAD+ <=> Dihydroxyfumarate + NADH + H+ (R02544)

[Substrates]
  meso-tartrate; NAD+

[Products]
  dihydroxyfumarate; NADH; H+

[Pathways]
  Glyoxylate and dicarboxylate metabolism (map00630)
  Metabolic pathways (map01100)

[History]
  EC 1.3.1.7 created 1972

[References]
  Kohn LD and Jakoby WB. L- and mesotartaric acid dehydrogenase (crystalline). Methods Enzymol 9:236-240 (1966)
